# TBCK
Organism: Homo sapiens
Identifier: Q8TEA7
Protein name: TBC domain-containing protein kinase-like protein

Regulation collected from pathway and interaction resources:
AR (Androgen receptor) regulates transcription of TBCK [HTRIdb; PMID 20610535]
FOXP3 (Forkhead box protein P3) regulates transcription of TBCK [HTRIdb; PMID 20554955]

Intercellular roles and location: intracellular, receptor, transmembrane